MNXR113551: alpha-D-ribose-1-methylphosphonate-5-triphosphate diphosphohydrolase

Reaction: diphosphate + alpha-D-ribose 1-methylphosphonate 5-phosphate + H(+) = alpha-D-ribose 1-methylphosphonate 5-triphosphate + H2O
Mass and charge balanced.
Compounds:
- diphosphate (MNXM11; chebi:33019), HO7P2, charge -3, SMILES [H]OP(=O)([O-])OP(=O)([O-])[O-]
- alpha-D-ribose 1-methylphosphonate 5-phosphate (MNXM13283; chebi:68686), C6H11O10P2, charge -3, SMILES CP(=O)([O-])O[C@H]1O[C@H](COP(=O)([O-])[O-])[C@@H](O)[C@H]1O
- H(+) (MNXM1; mnx:PROTON), H, charge 1, SMILES [H+]
- alpha-D-ribose 1-methylphosphonate 5-triphosphate (MNXM13284; chebi:68823), C6H11O16P4, charge -5, SMILES CP(=O)([O-])O[C@H]1O[C@H](COP(=O)([O-])OP(=O)([O-])OP(=O)([O-])[O-])[C@@H](O)[C@H]1O
- H2O (WATER; mnx:WATER), H2O, charge 0, SMILES [H]O[H]
EC numbers: 3.6.1.63 (alpha-D-ribose 1-methylphosphonate 5-triphosphate diphosphatase)

The same reaction in each source database:
- KEGG R10186 (alpha-D-ribose-1-methylphosphonate-5-triphosphate diphosphohydrolase): alpha-D-Ribose 1-methylphosphonate 5-triphosphate + H2O <=> alpha-D-Ribose 1-methylphosphonate 5-phosphate + Diphosphate
- MetaCyc RXN0-6733: alpha-D-ribose-1-methylphosphonate-5-triphosphate + H2O => alpha-D-ribose-1-methylphosphonate 5-phosphate + diphosphate + H+
- Rhea 34683: alpha-D-ribose 1-methylphosphonate 5-triphosphate + H2O = alpha-D-ribose 1-methylphosphonate 5-phosphate + diphosphate + H(+)
- SABIO-RK 15579: H2O + alpha-D-Ribose 1-methylphosphonate 5-triphosphate = Diphosphate + alpha-D-Ribose 1-methylphosphonate 5-phosphate
- ModelSEED rxn26457 (RXN0-6733.c; alpha-D-ribose-1-methylphosphonate-5-triphosphate diphosphohydrolase): H2O + RPnTP = PPi + 2 H+ + PRPn
- ModelSEED rxn26458 (RXN0-6733.p; alpha-D-ribose-1-methylphosphonate-5-triphosphate diphosphohydrolase): H2O + RPnTP = PPi + 2 H+ + PRPn
